MIBiG BGC0002179: tentoxin

Organism: Alternaria alternata (NCBI taxon 5599)
Biosynthetic class: NRPS, Type I
Locus: CP061875.1, positions 63092-81847. Evidence linking the locus to the compound: Knock-out studies
Annotation: completeness unknown, quality questionable, entry retired (Missing gene annotations).

Compounds
tentoxin: SMILES CC(C)C[C@@H]1NC(=O)[C@H](C)N(C)C(=O)CNC(=O)/C(=C/C2=CC=CC=C2)N(C)C1=O; database ids pubchem:5281143, npatlas:NPA032752

Assembly line
Modules named Unk have no recorded position, so they may be out of order or listed twice.
Module Unk01 on AMT84997.1 (NRPS type1): adenylation selecting glycine [Structure-based inference [PMID 27490569]]
Module Unk02 on AMT84997.1 (NRPS type1): adenylation selecting alanine [Structure-based inference [PMID 27490569]]
Module Unk03 on AMT84997.1 (NRPS type1): adenylation selecting leucine [Structure-based inference [PMID 27490569]]
Module Unk04 on AMT84997.1 (NRPS type1): adenylation selecting dehydrophenylalanine, S-beta-hydroxyphenylalanine [Structure-based inference [PMID 27490569]]

References: PMID 27490569, doi:10.3390/toxins8080234